Butyrate Response Factor 1 (BRF1) binds and destabilizes mRNA

Organism: Homo sapiens
Source: Reactome R-HSA-450385; GO: regulation of mRNA stability (GO:0043488)

Butyrate Response Factor 1 (BRF1, ZFP36L1, not to be confused with transcription factor IIIB) binds AU-rich elements in the 3' region of mRNAs. After binding, BRF1 recruits exonucleases (XRN1 and the exosome) and decapping enzymes (DCP1a and DCP2) to hydrolyze the RNA. The ability of BRF1 to direct RNA degradation is controlled by phosphorylation of BRF1. Protein kinase B/AKT1 phosphorylates BRF1 at serines 92 and 203. Phosphorylated BRF1 can still bind RNA but is sequestered by binding 14-3-3 protein, preventing BRF1 from destabilizing RNA. BRF1 is also phosphorylated by MK2 at serines 54, 92, 203, and at an unknown site in the C-terminus. It is unknown if this particular phosphorylated form of BRF1 binds 14-3-3.
References, PMID: 11719186, 12704645, 16391004, 15687258, 12440953

Parent pathway: Regulation of mRNA stability by proteins that bind AU-rich elements

Steps in order:

1. Butyrate Response Factor1 (BRF1) binds AU-rich element in 3' UTR of mRNA
Inputs: ZFP36L1 + mRNA Transcript Targeted by BRF1
Outputs: BRF1:mRNA Complex
Compartment: cytosol
Butyrate response factor 1 (BRF1) binds AU-rich elements in the 3' untranslated region of mRNAs.
Where:
  BRF1:mRNA Complex = complex of ZFP36L1, mRNA Transcript Targeted by BRF1
References, PMID: 12198173, 18326031, 17030608, 15538381
Follows, from another pathway: Release from the NPC and Disassembly of the mRNP (in Transport of Mature mRNA derived from an Intron-Containing Transcript)
Followed by: step 4, step 2, step 6

2. Protein Kinase B/Akt phosphorylates BRF1
Inputs: BRF1:mRNA Complex + 2 ATP
Outputs: 2 ADP + Phosphorylated BRF1 (Ser92, Ser203):mRNA Complex
Compartment: cytosol
Catalysed by: p-T308,S473-AKT1, protein serine/threonine kinase activity (EC 2.7.11.-)
BRF1 is phosphorylated at Serine92 and Serine203 by Protein kinase B/AKT. Protein kinase B is activated by phosphatidylinositol 3-kinase. Phosphorylation of BRF1 does not interfere with the ability of BRF1 to bind RNA or interact with enzymes that catalyze RNA degradation therefore larger complexes may contain phosphorylated BRF1.
Where:
  Phosphorylated BRF1 (Ser92, Ser203):mRNA Complex = complex of p-S92,S203-ZFP36L1, mRNA Transcript Targeted by BRF1
  p-S92,S203-ZFP36L1: with O-phospho-L-serine at 92, O-phospho-L-serine at 203
  p-T308,S473-AKT1: with O-phospho-L-threonine at 308, O-phospho-L-serine at 473
References, PMID: 12198173, 17030608, 15538381
Followed by: step 3

3. p-S92,203-BRF1 binds 14-3-3
Inputs: YWHAB + Phosphorylated BRF1 (Ser92, Ser203):mRNA Complex
Outputs: Phosphorylated BRF1 (Ser92, Ser203):mRNA:14-3-3 Complex
Compartment: cytosol
Phosphorylated BRF1 interacts with 14-3-3, becomes localized to the cytoskeleton, and no longer promotes RNA degradation. Phosphorylated BRF1 is, however, still able to bind RNA.
Where:
  Phosphorylated BRF1 (Ser92, Ser203):mRNA:14-3-3 Complex = complex of YWHAB, Phosphorylated BRF1 (Ser92, Ser203):mRNA Complex
References, PMID: 17030608, 15538381

4. MK2 phosphorylates BRF1
Inputs: BRF1:mRNA Complex + 3 ATP
Outputs: Phosphorylated BRF1 (Ser54, Ser92, Ser203):mRNA Complex + 3 ADP
Compartment: cytosol
Catalysed by: p-MAPKAPK2, protein serine/threonine kinase activity (EC 2.7.11.-)
MAPK-activated protein kinase 2 (MK2) phosphorylates BRF1 at serine 54, serine 92, serine 203, and an unknown site in the C terminus. Phosphorylation inhibits the ability of BRF1 to cause degradation of RNA. It is unknown if tetraphosphorylated BRF1 binds 14-3-3 in the same way as diphosphorylated BRF1 does.
Where:
  Phosphorylated BRF1 (Ser54, Ser92, Ser203):mRNA Complex = complex of mRNA Transcript Targeted by BRF1, p-S54,S92,S203-p-ZFP36L1
  p-S54,S92,S203-p-ZFP36L1: with O-phospho-L-serine at 92, O-phospho-L-serine at 203, O-phospho-L-serine at 54, phosphorylated residue
  p-MAPKAPK2: with O-phospho-L-threonine at 222, O-phospho-L-serine at 272, O-phospho-L-threonine at 334
References, PMID: 18326031
Followed by: step 5

5. p-S54,92,203-BRF1 binds 14-3-3
Inputs: Phosphorylated BRF1 (Ser54, Ser92, Ser203):mRNA Complex + YWHAB
Outputs: Phosphorylated BRF1 (Ser54, Ser92, Ser203):mRNA:14-3-3 Complex
Compartment: cytosol
Phosphorylated BRF1 interacts with 14-3-3, becomes localized to the cytoskeleton, and no longer promotes RNA degradation. Phosphorylated BRF1 is, however, still able to bind RNA.
Where:
  Phosphorylated BRF1 (Ser54, Ser92, Ser203):mRNA:14-3-3 Complex = complex of Phosphorylated BRF1 (Ser54, Ser92, Ser203):mRNA Complex, YWHAB
References, PMID: 18326031

6. BRF1 Complex recruits RNA degradation activities
Inputs: DCP2 + DCP1A + XRN1 + BRF1:mRNA Complex + Exosome Complex
Outputs: BRF1:mRNA Degradation Complex
Compartment: cytosol
BRF1 recruits RNA degradation activities to hydrolyze the RNA bound to BRF1. Coimmunoprecipitation has shown BRF1 interacts with the exosome (3' to 5' nuclease), XRN1 (5' to 3' nuclease), and DCP1a and DCP2 (decapping). BRF1 localizes RNAs to processing bodies, sites of translation repression and possible sites of RNA degradation.
Where:
  Exosome Complex = complex of DIS3, EXOSC3, EXOSC2, EXOSC1, Exosome Ring Hexamer
  Exosome Ring Hexamer = complex of EXOSC6, EXOSC4, EXOSC7, EXOSC5, EXOSC8(1-276), EXOSC9
  BRF1:mRNA Degradation Complex = complex of DCP2, DCP1A, XRN1, BRF1:mRNA Complex, Exosome Complex
References, PMID: 11719186, 14976220, 17369404, 15687258

Participating genes (17): AKT1, DCP1A, DCP2, DIS3, EXOSC1, EXOSC2, EXOSC3, EXOSC4, EXOSC5, EXOSC6, EXOSC7, EXOSC8, EXOSC9, MAPKAPK2, XRN1, YWHAB, ZFP36L1